Glycine biosynthesis in Yersinia pseudotuberculosis serotype I (strain IP32953)

Class: Amino-acid biosynthesis

Sub-pathway: glycine from L-serine
Step 1 of 1: Serine hydroxymethyltransferase, gene glyA (YPTB2869), UniProt Q667X1, EC 2.1.2.1
  (6R)-5,10-methylene-5,6,7,8-tetrahydrofolate + glycine + H2O = (6S)-5,6,7,8-tetrahydrofolate + L-serine [RHEA:15481]
  Cofactors: pyridoxal 5'-phosphate
  Location: Cytoplasm
  Function: Catalyzes the reversible interconversion of serine and glycine with tetrahydrofolate (THF) serving as the one-carbon carrier. This reaction serves as the major source of one-carbon groups required for the biosynthesis of purines, thymidylate, methionine, and other important biomolecules. Also exhibits THF-independent aldolase activity toward beta-hydroxyamino acids, producing glycine and aldehydes, via a retro-aldol mechanism.
  Evidence for the pathway: by sequence model
